Organism: Homo sapiens
Source: PhosphoSitePlus regulatory sites

Modified sites with a known effect (4):
- S8 phosphorylation: MGTVLSLsPSYRKAT | function: molecular association, regulation; protein stabilization; intracellular localization; protein conformation; enzymatic activity, induced | process: cytoskeletal reorganization | note: augments its F-actin bundling activity, disrupts microtubule binding | PMID 17121855; 20976519; 22467861; 26469698
- S91 phosphorylation: ENLKKSLsCANLSTF | domain CDK5_activator | function: protein degradation; molecular association, regulation; ubiquitination | protein binding: PJA2 (induced) | note: regulates calcium entry in the Beta-cell and insulin secretion | PMID 24561619
- T138 phosphorylation: PAVTSAGtPKRVIVQ | domain CDK5_activator | function: protein degradation; molecular association, regulation; protein stabilization; protein conformation; activity, inhibited | process: cytoskeletal reorganization; cell growth, altered | note: augments its F-actin bundling activity, disrupts microtubule binding; regulates microtubule-polymerizing and binding activities | PMID 17121855; 18326489; 20976519; 26631721
- Y234 phosphorylation: LTCLYLSySYMGNEI | domain CDK5_activator | process: cell adhesion, inhibited | protein binding: PKCD (induced) | PMID 29511352

Protein: CDK5R1 (cyclin dependent kinase 5 regulatory subunit 1)
Protein type: Protein kinase, regulatory subunit
UniProt: Q15078
